Pathway: (R)-pantothenate biosynthesis
Organism: Staphylococcus aureus (strain Mu3 / ATCC 700698)

Class: Cofactor biosynthesis

Sub-pathway: (R)-pantoate from 3-methyl-2-oxobutanoate
Step 1 of 2: 3-methyl-2-oxobutanoate hydroxymethyltransferase, gene panB (SAHV_2583), UniProt A7X6X7, EC 2.1.2.11
  (6R)-5,10-methylene-5,6,7,8-tetrahydrofolate + 3-methyl-2-oxobutanoate + H2O = 2-dehydropantoate + (6S)-5,6,7,8-tetrahydrofolate [RHEA:11824]
  Cofactors: Mg(2+)
  Location: Cytoplasm
  Function: Catalyzes the reversible reaction in which hydroxymethyl group from 5,10-methylenetetrahydrofolate is transferred onto alpha-ketoisovalerate to form ketopantoate.
  Evidence for the pathway: by sequence model

Sub-pathway: (R)-pantothenate from (R)-pantoate and beta-alanine
Step 1 of 1: Pantothenate synthetase, gene panC (SAHV_2582), UniProt A7X6X6, EC 6.3.2.1
  (R)-pantoate + beta-alanine + ATP = (R)-pantothenate + AMP + diphosphate + H(+) [RHEA:10912]
  Location: Cytoplasm
  Function: Catalyzes the condensation of pantoate with beta-alanine in an ATP-dependent reaction via a pantoyl-adenylate intermediate.
  Evidence for the pathway: by sequence model
